Pathway figure: Glucose transporter 10 modulates adipogenesis via an ascorbic acid-mediated pathway to protect mice against diet-induced metabolic dysregulation
Paper: Glucose transporter 10 modulates adipogenesis via an ascorbic acid-mediated pathway to protect mice against diet-induced metabolic dysregulation. Chung-Lin Jiang, et al. PLoS Genet. 2020 May;16(5):e1008823. PMC7274451, F7

Caption: GLUT10 modulates ascorbic acid-mediated DNA demethylation and gene expression of Pparg and Cebpa to regulate adipogenesis, thereby affecting WAT development and metabolism.
